# Phosdiphen
KEGG compound C18926

## Properties
- Formula: C14H11Cl4O4P
- Exact mass: 413.9149
- Mol weight: 416.01

## Classification
- Pesticides > Obsolete pesticides > Fungicides > Organophosphorus fungicides

## Cross-references
- CAS: 36519-00-3
- PubChem: 124489598
- ChEBI: 82068
